MNXR109597: 2--hydroxyphenylacetate hydroxylase

Reaction: NADH + H(+) + (2-hydroxyphenyl)acetate + O2 = homogentisate + NAD(+) + H2O
Mass and charge balanced.
Compounds:
- NADH (MNXM10; chebi:57945), C21H27N7O14P2, charge -2, SMILES NC(=O)C1=CN([C@@H]2O[C@H](COP(=O)([O-])OP(=O)([O-])OC[C@H]3O[C@@H](N4C=NC5=C4N=CN=C5N)[C@H](O)[C@@H]3O)[C@@H](O)[C@H]2O)C=CC1
- H(+) (MNXM1; mnx:PROTON), H, charge 1, SMILES [H+]
- (2-hydroxyphenyl)acetate (MNXM2160; chebi:62423), C8H7O3, charge -1, SMILES O=C([O-])CC1=CC=CC=C1O
- O2 (MNXM735438; chebi:15379), O2, charge 0, SMILES O=O
- homogentisate (MNXM345; chebi:16169), C8H7O4, charge -1, SMILES O=C([O-])CC1=CC(O)=CC=C1O
- NAD(+) (MNXM8; chebi:57540), C21H26N7O14P2, charge -1, SMILES NC(=O)C1=CC=C[N+]([C@@H]2O[C@H](COP(=O)([O-])OP(=O)([O-])OC[C@H]3O[C@@H](N4C=NC5=C4N=CN=C5N)[C@H](O)[C@@H]3O)[C@@H](O)[C@H]2O)=C1
- H2O (WATER; mnx:WATER), H2O, charge 0, SMILES [H]O[H]
EC numbers: 1.14.13.-

The same reaction in each source database:
- BiGG HPHACA (2--hydroxyphenylacetate hydroxylase): H2O H2O + Nicotinamide adenine dinucleotide + Homogentisate C8H7O4 = H+ + Nicotinamide adenine dinucleotide - reduced + O2 O2 + 2-Hydroxyphenylacetate
- KEGG R05450: 2-Hydroxyphenylacetate + Oxygen + NADH + H+ <=> Homogentisate + NAD+ + H2O
- ModelSEED rxn03750 (R05450): NADH + O2 + H+ + 2-Hydroxyphenylacetate = H2O + NAD + Homogentisate
- ModelSEED rxn33080 (rxn881_m): NADH + O2 + H+ + 2-Hydroxyphenylacetate = H2O + NAD + Homogentisate
- ModelSEED rxn33154 (rxn881_v): NADH + O2 + H+ + 2-Hydroxyphenylacetate = H2O + NAD + Homogentisate
